RHEA:79583: a ganglioside GT3 + acetyl-CoA = a ganglioside Ac-O-7-GT3 + CoA

Left side:
- a ganglioside GT3 [α-N-acetylneuraminyl-(2→8)-α-N-acetylneuraminyl-(2→8)-α-N-acetylneuraminyl-(2→3)-β-D-galactosyl-(1→4)-β-D-glucosyl-(1↔1)-ceramide(3−)]: CHEBI:79216; formula C49H75N4O37R2, charge -3; SMILES *C(=O)N[C@@H](CO[C@@H]1O[C@H](CO)[C@@H](O[C@@H]2O[C@H](CO)[C@H](O)[C@H](O[C@]3(C(=O)[O-])C[C@H](O)[C@@H](NC(C)=O)[C@H]([C@H](O)[C@@H](CO)O[C@]4(C(=O)[O-])C[C@H](O)[C@@H](NC(C)=O)[C@H]([C@H](O)[C@@H](CO)O[C@]5(C(=O)[O-])C[C@H](O)[C@@H](NC(C)=O)[C@H]([C@H](O)[C@H](O)CO)O5)O4)O3)[C@H]2O)[C@H](O)[C@H]1O)[C@@H](*)O
- acetyl-CoA [acetyl-CoA(4−)]: CHEBI:57288; formula C23H34N7O17P3S, charge -4; SMILES CC(=O)SCCNC(=O)CCNC(=O)[C@H](O)C(C)(C)COP(=O)([O-])OP(=O)([O-])OC[C@H]1O[C@@H](n2cnc3c(N)ncnc32)[C@H](O)[C@@H]1OP(=O)([O-])[O-]
Right side:
- a ganglioside Ac-O-7-GT3 [N-acetyl-7-O-acetylneuraminosyl-(2→8)-α-N-acetylneuraminosyl-(2→8)-α-N-acetylneuraminosyl-(2→3)-β-D-galactosyl-(1→4)-β-D-glucosyl-(1↔1)-ceramide(3−)]: CHEBI:230475; formula C51H77N4O38R2, charge -3; SMILES *C(=O)N[C@@H](CO[C@@H]1O[C@H](CO)[C@@H](O[C@@H]2O[C@H](CO)[C@H](O)[C@H](O[C@]3(C(=O)[O-])C[C@H](O)[C@@H](NC(C)=O)[C@H]([C@H](O)[C@@H](CO)O[C@]4(C(=O)[O-])C[C@H](O)[C@@H](NC(C)=O)[C@H]([C@H](O)[C@@H](CO)O[C@]5(C(=O)[O-])C[C@H](O)[C@@H](NC(C)=O)[C@H]([C@H](OC(C)=O)[C@H](O)CO)O5)O4)O3)[C@H]2O)[C@H](O)[C@H]1O)[C@@H](*)O
- CoA [coenzyme A(4−)]: CHEBI:57287; formula C21H32N7O16P3S, charge -4; SMILES CC(C)(COP(=O)([O-])OP(=O)([O-])OC[C@H]1O[C@@H](n2cnc3c(N)ncnc32)[C@H](O)[C@@H]1OP(=O)([O-])[O-])[C@@H](O)C(=O)NCCC(=O)NCCS
Reaction SMILES (left to right): *C(=O)N[C@@H](CO[C@@H]1O[C@H](CO)[C@@H](O[C@@H]2O[C@H](CO)[C@H](O)[C@H](O[C@]3(C(=O)[O-])C[C@H](O)[C@@H](NC(C)=O)[C@]([H])([C@H](O)[C@@H](CO)O[C@]4(C(=O)[O-])C[C@H](O)[C@@H](NC(C)=O)[C@]([H])([C@H](O)[C@@H](CO)O[C@]5(C(=O)[O-])C[C@H](O)[C@@H](NC(C)=O)[C@]([H])([C@H](O)[C@H](O)CO)O5)O4)O3)[C@H]2O)[C@H](O)[C@H]1O)[C@@H](*)O.CC(=O)SCCNC(=O)CCNC(=O)[C@H](O)C(C)(C)COP(=O)([O-])OP(=O)([O-])OC[C@H]1O[C@@H](N2C=NC3=C2N=CN=C3N)[C@H](O)[C@@H]1OP(=O)([O-])[O-]>>*C(=O)N[C@@H](CO[C@@H]1O[C@H](CO)[C@@H](O[C@@H]2O[C@H](CO)[C@H](O)[C@H](O[C@]3(C(=O)[O-])C[C@H](O)[C@@H](NC(C)=O)[C@]([H])([C@H](O)[C@@H](CO)O[C@]4(C(=O)[O-])C[C@H](O)[C@@H](NC(C)=O)[C@]([H])([C@H](O)[C@@H](CO)O[C@]5(C(=O)[O-])C[C@H](O)[C@@H](NC(C)=O)[C@]([H])([C@H](OC(C)=O)[C@H](O)CO)O5)O4)O3)[C@H]2O)[C@H](O)[C@H]1O)[C@@H](*)O.CC(C)(COP(=O)([O-])OP(=O)([O-])OC[C@H]1O[C@@H](N2C=NC3=C2N=CN=C3N)[C@H](O)[C@@H]1OP(=O)([O-])[O-])[C@@H](O)C(=O)NCCC(=O)NCCS
Status: preliminary, chemically balanced.
Comment: Based on the sialo acetyltransferase catalytic activity of enzymes such as CASD-1 (Q96PB1) we infer this reaction takes place
General form of 1 reaction(s):
- a ganglioside GT3 (d18:1(4E)) + acetyl-CoA = a ganglioside Ac-O-7-GT3(d18:1(4E)) + CoA (RHEA:79763)
